Reaction: 2-hydroxy-S-ibuprofen [side 1] = 2-hydroxy-S-ibuprofen [side 2]
Mass and charge balanced. Transport between compartments.
Compounds:
- 2-hydroxy-S-ibuprofen (MNXM1091703; biggM:2hibup__S)

The same reaction in each source database:
- BiGG: 2-hydroxy-S-ibuprofen [cytosol] = 2-hydroxy-S-ibuprofen [endoplasmic reticulum]
- BiGG: 2-hydroxy-S-ibuprofen [extracellular] = 2-hydroxy-S-ibuprofen [cytosol]
- BiGG: 2-hydroxy-S-ibuprofen [model boundary] = 2-hydroxy-S-ibuprofen [extracellular]

Names: 2HIBUP Sitr; Release of S-2-hydroxy-ibuprofen into hepatic vein; Exchange reaction for S-2-hydroxy-ibuprofen in hepatic vein

Source identifiers: BiGG 2HIBUP_Sitr, BiGG 2HIBUP_Sthv, BiGG EX_2hibup__S_e
MetaNetX MNXR156329
